Regulon: NhaR regulon
Species: Klebsiella pneumoniae subsp. pneumoniae MGH 78578
Database: RegPrecise 3
Biological process: Osmotic stress response
Effector: Potassium ion
Regulator family: LysR
Regulator locus tag: KPN_00017
Regulog: NhaR - Enterobacteriales
Regulator type: Transcription factor
Regulation mode: activator
Size: 2 genes in 1 operons
Method: comparative genomics reconstruction; positions are relative to the first gene's start codon

Regulated operons:
- nhaA-nhaR. Site: TCGTAAAAAGCGA at -92 (score 4.9). Genes: nhaA (KPN_00016): Na+/H+ antiporter; nhaR (KPN_00017): transcriptional activator of cation transport.
